Reaction: H2O + Acetyl-CoA + 2-Oxopentanoate <-> Coenzyme A + 2-Propylmalate (SABIO-RK)

Mycobacterium tuberculosis: 2-isopropylmalate synthase (EC 2.3.3.13), leuA (P9WQB3). Source: Kinetic and chemical mechanism of alpha-isopropylmalate synthase from Mycobacterium tuberculosis (PMID 16846242).
  H2O + Acetyl-CoA + 2-Oxopentanoate => 2-Propylmalate + Coenzyme A; rate law Michaelis-Menten; recombinant; pH 7.4, 25 °C; concentration(Acetyl-CoA) 0.001 M, kcat/Km(2-Oxopentanoate) 5.9e+05 ± 8000 M^-1 s^-1, Km(2-Oxopentanoate) 0.00041 ± 0.00018 M, kcat 7 ± 1.3 s^-1, concentration(unknown compound) 2e-08 M
  2-Oxopentanoate + Acetyl-CoA + H2O => Coenzyme A + 2-Propylmalate; rate law Michaelis-Menten; recombinant; pH 7.4, 25 °C; kcat/Km(Acetyl-CoA) 1.8e+04 ± 2000 M^-1 s^-1, concentration(2-Oxopentanoate) 0.004 M, concentration(unknown compound) 2e-08 M, kcat 5 ± 0.2 s^-1, Km(Acetyl-CoA) 0.000279 ± 3.1e-05 M
  Acetyl-CoA + H2O + 2-Oxopentanoate => 2-Propylmalate + Coenzyme A; rate law Substrate inhibition; recombinant; pH 7.4, 25 °C; Km(2-Oxopentanoate) 0.00041 ± 0.00018 M, kcat 7 ± 1.3 s^-1, concentration(unknown compound) 2e-08 M, Ki(2-Oxopentanoate) 0.0101 ± 0.0044 M, kcat/Km(2-Oxopentanoate) 5.9e+05 ± 8000 M^-1 s^-1, concentration(Acetyl-CoA) 0.001 M